iCHOv1_DG44: Methionine Salvage
Organism: Cricetulus griseus
1 reaction and 1 gene.
The model file names no subsystems; reactions are grouped by the subsystem or pathway that their identifiers have in BiGG, VMH, KEGG or MetaCyc, so a group may be only a fragment of its pathway.

1. Enolase-phosphatase E1 (ENOPH), EC 3.1.3.77
   2,3-diketo-5-methylthio-1-phosphopentane + H2O -> 1,2-Dihydroxy-5-(methylthio)pent-1-en-3-one + Phosphate  (cytosol)
   Genes: Enoph1